Curated chemical-gene interactions, Comparative Toxicogenomics Database
Organism: Rattus norvegicus

The compound results in decreased expression of protein:
- Pth (PMID 14646396)

Compound: 1,25(OH)2-16-ene-23-yne-26,27-hexafluoro-19-nor-D3 (MeSH C408047)
